8-O-methyl-5-hydroxy-fusarubinaldehyde (cpd34540) in ModelSEED biochemistry

formula C16H16O6, charge 0, mass 304.299; SMILES COc1cc(OC)c2c(O)c(C=O)c(CC(C)=O)cc2c1O; InChIKey UBUYLGPFNFERNI-UHFFFAOYSA-N

MetaCyc CPD-18184

Formed in:
- NADPH + O2 + H+ + 8-O-methylfusarubinaldehyde => H2O + NADP + 8-O-methyl-5-hydroxy-fusarubinaldehyde (rxn47714)
Consumed in:
- NADPH + O2 + H+ + 8-O-methyl-5-hydroxy-fusarubinaldehyde => H2O + NADP + 8-O-methyl-5,10-dihydroxy-fusarubinaldehdye (rxn48043)